Pentose phosphate pathway in Burkholderia thailandensis (strain ATCC 700388 / DSM 13276 / CCUG 48851 / CIP 106301 / E264)

Class: Carbohydrate degradation

Sub-pathway: D-glyceraldehyde 3-phosphate and beta-D-fructose 6-phosphate from D-ribose 5-phosphate and D-xylulose 5-phosphate (non-oxidative stage)
Step 2 of 3: Transaldolase, gene tal (BTH_I0962), UniProt Q2SZY3, EC 2.2.1.2
  D-sedoheptulose 7-phosphate + D-glyceraldehyde 3-phosphate = D-erythrose 4-phosphate + beta-D-fructose 6-phosphate [RHEA:17053]
  Location: Cytoplasm
  Function: Transaldolase involved in the non-oxidative phase in the pentose phosphate pathway. Catalyzes the reversible conversion of sedoheptulose-7-phosphate and D-glyceraldehyde 3-phosphate into erythrose-4-phosphate and beta-D-fructose 6-phosphate. Transaldolase is important for the balance of metabolites in the pentose-phosphate pathway.
  Evidence for the pathway: by sequence model
